A KEGG ortholog group

Functional classification
- KEGG Orthology (KO) > Brite Hierarchies > Protein families: signaling and cellular processes > Glycosaminoglycan binding proteins
- KEGG Orthology (KO) > Brite Hierarchies > Protein families: signaling and cellular processes > Lectins
- Glycosaminoglycan binding proteins > Hyaluronan > Cell surface receptors
- Lectins > C-Type lectins > Others

This ortholog is layilin.
KEGG ortholog K10077
Symbol: LAYN

Genes in model organisms
- Homo sapiens (human): LAYN
- Mus musculus (house mouse): Layn
- Rattus norvegicus (rat): Layn
- Danio rerio (zebrafish): layna, laynb
